Pik3r3, phosphatidylinositol 3 kinase, regulatory subunit, polypeptide 3 (p55) (Mus musculus)
============================================================

Lipid-related gene in the LIPID MAPS Proteome Database (LMP000218). Gene ID 18710. UniProt Q3UXE9.

Synonyms: AA414954; p55pik
Map Location: 4 D1 4
GO function: kinase activity (IEA); phosphatidylinositol 3-kinase regulator activity (IEA)
GO component: phosphatidylinositol 3-kinase complex (IEA)
Domains: PI3 kinase, P85 regulatory subunit; SH2 domain